Lumasiran (USAN/INN)
KEGG drug D11925

[Properties]
* Formula: C530H712F10N173O320P43S6
* Exact mass: 16332.1641
* Mol weight: 16340.55
* Type: RNA interference (RNAi) drug

[Efficacy]
* Oxalate production reduction

[Targets]
* HAO1 (mRNA)

[Pathways of the targets]
* Glyoxylate and dicarboxylate metabolism (hsa00630)
* Peroxisome (hsa04146)

[Classification]
* Anatomical Therapeutic Chemical (ATC) classification > A ALIMENTARY TRACT AND METABOLISM > A16 OTHER ALIMENTARY TRACT AND METABOLISM PRODUCTS > A16A OTHER ALIMENTARY TRACT AND METABOLISM PRODUCTS > A16AX Various alimentary tract and metabolism products > A16AX18 Lumasiran
* Target-based classification of drugs > Enzymes > Oxidoreductases (EC1) > Oxidases > HAO1

[Comment]
* Treatment of primary hyperoxaluria type 1
* ATC code: A16AX18
* Chemical structure group: DG03131
* Product (DG03131): D11926<US>

[Cross-references]
* CAS: 1834610-13-7
* PubChem: 497620338
